A KEGG organism pathway
Organism: Homo sapiens (human) (Eukaryotes > Animals > Mammals > Primates) (part 2 of 2)

[Genes]
  HIF1A (3091): hypoxia inducible factor 1 subunit alpha [K08268]
  HMOX1 (3162): heme oxygenase 1 [K00510; EC 1.14.14.18]
  APAF1 (317): apoptotic peptidase activating factor 1 [K02084]
  APC (324): APC regulator of Wnt signaling pathway [K02085]
  HRAS (3265): HRas proto-oncogene, GTPase [K02833]
  HES1 (3280): hes family bHLH transcription factor 1 [K06054]
  BIRC2 (329): baculoviral IAP repeat containing 2 [K16060]
  BIRC3 (330): baculoviral IAP repeat containing 3 [K16060]
  XIAP (331): X-linked inhibitor of apoptosis [K04725; EC 2.3.2.27]
  BIRC5 (332): baculoviral IAP repeat containing 5 [K08731]
  HSP90AA1 (3320): heat shock protein 90 alpha family class A member 1 [K04079]
  HSP90AB1 (3326): heat shock protein 90 alpha family class B member 1 [K04079]
  IFNA1 (3439): interferon alpha 1 [K05414]
  IFNA2 (3440): interferon alpha 2 [K05414]
  IFNA4 (3441): interferon alpha 4 [K05414]
  IFNA5 (3442): interferon alpha 5 [K05414]
  IFNA6 (3443): interferon alpha 6 [K05414]
  IFNA7 (3444): interferon alpha 7 [K05414]
  IFNA8 (3445): interferon alpha 8 [K05414]
  IFNA10 (3446): interferon alpha 10 [K05414]
  IFNA13 (3447): interferon alpha 13 [K05414]
  IFNA14 (3448): interferon alpha 14 [K05414]
  IFNA16 (3449): interferon alpha 16 [K05414]
  IFNA17 (3451): interferon alpha 17 [K05414]
  IFNA21 (3452): interferon alpha 21 [K05414]
  IFNAR1 (3454): interferon alpha and beta receptor subunit 1 [K05130]
  IFNAR2 (3455): interferon alpha and beta receptor subunit 2 [K05131]
  IFNG (3458): interferon gamma [K04687]
  IFNGR1 (3459): interferon gamma receptor 1 [K05132]
  IFNGR2 (3460): interferon gamma receptor 2 [K05133]
  IGF1 (3479): insulin like growth factor 1 [K05459]
  IGF1R (3480): insulin like growth factor 1 receptor [K05087; EC 2.7.10.1]
  IGF2 (3481): insulin like growth factor 2 [K13769]
  KLK3 (354): kallikrein related peptidase 3 [K01351; EC 3.4.21.77]
  FAS (355): Fas cell surface death receptor [K04390]
  IKBKB (3551): inhibitor of nuclear factor kappa B kinase subunit beta [K07209; EC 2.7.11.10]
  IL2 (3558): interleukin 2 [K05429]
  IL2RA (3559): interleukin 2 receptor subunit alpha [K05068]
  FASLG (356): Fas ligand [K04389]
  IL2RB (3560): interleukin 2 receptor subunit beta [K05069]
  IL2RG (3561): interleukin 2 receptor subunit gamma [K05070]
  IL3 (3562): interleukin 3 [K04736]
  IL3RA (3563): interleukin 3 receptor subunit alpha [K04737]
  IL4 (3565): interleukin 4 [K05430]
  IL4R (3566): interleukin 4 receptor [K05071]
  IL5 (3567): interleukin 5 [K05428]
  IL5RA (3568): interleukin 5 receptor subunit alpha [K05067]
  IL6 (3569): interleukin 6 [K05405]
  IL6R (3570): interleukin 6 receptor [K05055]
  IL6ST (3572): interleukin 6 cytokine family signal transducer [K05060]
  IL7 (3574): interleukin 7 [K05431]
  IL7R (3575): interleukin 7 receptor [K05072]
  CXCL8 (3576): C-X-C motif chemokine ligand 8 [K10030]
  IL12A (3592): interleukin 12A [K05406]
  IL12B (3593): interleukin 12B [K05425]
  IL12RB1 (3594): interleukin 12 receptor subunit beta 1 [K05063]
  IL12RB2 (3595): interleukin 12 receptor subunit beta 2 [K05064]
  IL13 (3596): interleukin 13 [K05435]
  IL13RA1 (3597): interleukin 13 receptor subunit alpha 1 [K05076]
  IL15 (3600): interleukin 15 [K05433]
  IL15RA (3601): interleukin 15 receptor subunit alpha [K05074]
  ITGA6 (3655): integrin subunit alpha 6 [K06485]
  AR (367): androgen receptor [K08557]
  ITGA2 (3673): integrin subunit alpha 2 [K06481]
  ITGA2B (3674): integrin subunit alpha 2b [K06476]
  ITGA3 (3675): integrin subunit alpha 3 [K06482]
  ITGAV (3685): integrin subunit alpha V [K06487]
  ITGB1 (3688): integrin subunit beta 1 [K05719]
  ARAF (369): A-Raf proto-oncogene, serine/threonine kinase [K08845; EC 2.7.11.1]
  JAG2 (3714): jagged canonical Notch ligand 2 [K06052, K21635]
  JAK1 (3716): Janus kinase 1 [K11217; EC 2.7.10.2]
  JAK2 (3717): Janus kinase 2 [K04447; EC 2.7.10.2]
  JAK3 (3718): Janus kinase 3 [K11218; EC 2.7.10.2]
  JUN (3725): Jun proto-oncogene, AP-1 transcription factor subunit [K04448]
  JUP (3728): junction plakoglobin [K10056]
  KIF7 (374654): kinesin family member 7 [K18806]
  KIT (3815): KIT proto-oncogene, receptor tyrosine kinase [K05091; EC 2.7.10.1]
  KNG1 (3827): kininogen 1 [K03898]
  KRAS (3845): KRAS proto-oncogene, GTPase [K07827]
  RHOA (387): ras homolog family member A [K04513]
  HES5 (388585): hes family bHLH transcription factor 5 [K06055]
  LAMA2 (3908): laminin subunit alpha 2 [K05637]
  LAMA3 (3909): laminin subunit alpha 3 [K06240]
  LAMA4 (3910): laminin subunit alpha 4 [K06241]
  LAMA5 (3911): laminin subunit alpha 5 [K06240]
  LAMB1 (3912): laminin subunit beta 1 [K05636]
  LAMB2 (3913): laminin subunit beta 2 [K06243]
  LAMB3 (3914): laminin subunit beta 3 [K06244]
  LAMC1 (3915): laminin subunit gamma 1 [K05635]
  LAMC2 (3918): laminin subunit gamma 2 [K06246]
  LRP6 (4040): LDL receptor related protein 6 [K03068]
  LRP5 (4041): LDL receptor related protein 5 [K03068]
  ARNT (405): aryl hydrocarbon receptor nuclear translocator [K09097]
  SMAD2 (4087): SMAD family member 2 [K04500]
  SMAD3 (4088): SMAD family member 3 [K04500, K23605]
  SMAD4 (4089): SMAD family member 4 [K04501]
  MAX (4149): MYC associated factor X [K04453]
  MDM2 (4193): MDM2 proto-oncogene [K06643; EC 2.3.2.27]
  MET (4233): MET proto-oncogene, receptor tyrosine kinase [K05099; EC 2.7.10.1]
  KITLG (4254): KIT ligand [K05461]
  MGST1 (4257): microsomal glutathione S-transferase 1 [K00799; EC 2.5.1.18]
  MGST2 (4258): microsomal glutathione S-transferase 2 [K00799; EC 2.5.1.18]
  MGST3 (4259): microsomal glutathione S-transferase 3 [K00799; EC 2.5.1.18]
  MITF (4286): melanocyte inducing transcription factor [K09455]
  MLH1 (4292): mutL homolog 1 [K08734]
  MMP1 (4312): matrix metallopeptidase 1 [K01388; EC 3.4.24.7]
  MMP2 (4313): matrix metallopeptidase 2 [K01398; EC 3.4.24.24]
  MMP9 (4318): matrix metallopeptidase 9 [K01403; EC 3.4.24.35]
  MSH2 (4436): mutS homolog 2 [K08735]
  MSH3 (4437): mutS homolog 3 [K08736]
  MYC (4609): MYC proto-oncogene, bHLH transcription factor [K04377]
  GADD45B (4616): growth arrest and DNA damage inducible beta [K04402]
  NFE2L2 (4780): NFE2 like bZIP transcription factor 2 [K05638]
  NFKB1 (4790): nuclear factor kappa B subunit 1 [K02580]
  NFKB2 (4791): nuclear factor kappa B subunit 2 [K04469]
  NFKBIA (4792): NFKB inhibitor alpha [K04734]
  NKX3-1 (4824): NK3 homeobox 1 [K09348]
  NOS2 (4843): nitric oxide synthase 2 [K13241; EC 1.14.13.39]
  NOTCH1 (4851): notch receptor 1 [K02599]
  NOTCH2 (4853): notch receptor 2 [K02599, K20994]
  NOTCH3 (4854): notch receptor 3 [K02599, K20995]
  NOTCH4 (4855): notch receptor 4 [K02599, K20996]
  NRAS (4893): NRAS proto-oncogene, GTPase [K07828]
  NTRK1 (4914): neurotrophic receptor tyrosine kinase 1 [K03176; EC 2.7.10.1]
  LEF1 (51176): lymphoid enhancer binding factor 1 [K04492]
  WNT16 (51384): Wnt family member 16 [K01558]
  POLK (51426): DNA polymerase kappa [K03511; EC 2.7.7.7]
  PDGFA (5154): platelet derived growth factor subunit A [K04359]
  PDGFB (5155): platelet derived growth factor subunit B [K04359, K17386]
  PDGFRA (5156): platelet derived growth factor receptor alpha [K04363; EC 2.7.10.1]
  IL23A (51561): interleukin 23 subunit alpha [K05426]
  PDGFRB (5159): platelet derived growth factor receptor beta [K05089; EC 2.7.10.1]
  SUFU (51684): SUFU negative regulator of hedgehog signaling [K06229]
  GNG13 (51764): G protein subunit gamma 13 [K04547]
  CALML5 (51806): calmodulin like 5 [K02183]
  PGF (5228): placental growth factor [K16859]
  PIK3CA (5290): phosphatidylinositol-4,5-bisphosphate 3-kinase catalytic subunit alpha [K00922; EC 2.7.1.153]
  PIK3CB (5291): phosphatidylinositol-4,5-bisphosphate 3-kinase catalytic subunit beta [K00922; EC 2.7.1.153]
  PIM1 (5292): Pim-1 proto-oncogene, serine/threonine kinase [K04702; EC 2.7.11.1]
  PIK3CD (5293): phosphatidylinositol-4,5-bisphosphate 3-kinase catalytic subunit delta [K00922; EC 2.7.1.153]
  PIK3R1 (5295): phosphoinositide-3-kinase regulatory subunit 1 [K02649]
  PIK3R2 (5296): phosphoinositide-3-kinase regulatory subunit 2 [K02649]
  PLCB2 (5330): phospholipase C beta 2 [K05858; EC 3.1.4.11]
  PLCB3 (5331): phospholipase C beta 3 [K05858; EC 3.1.4.11]
  PLCB4 (5332): phospholipase C beta 4 [K05858; EC 3.1.4.11]
  PLCG1 (5335): phospholipase C gamma 1 [K01116; EC 3.1.4.11]
  PLCG2 (5336): phospholipase C gamma 2 [K05859; EC 3.1.4.11]
  PLD1 (5337): phospholipase D1 [K01115; EC 3.1.4.4]
  PLD2 (5338): phospholipase D2 [K01115; EC 3.1.4.4]
  PMAIP1 (5366): phorbol-12-myristate-13-acetate-induced protein 1 [K10131]
  PML (5371): PML nuclear body scaffold [K10054; EC 2.3.2.-]
  CYCS (54205): cytochrome c, somatic [K08738]
  GNG2 (54331): G protein subunit gamma 2 [K07826]
  WNT4 (54361): Wnt family member 4 [K00408]
  DLL4 (54567): delta like canonical Notch ligand 4 [K06051]
  EGLN1 (54583): egl-9 family hypoxia inducible factor 1 [K09592; EC 1.14.11.29]
  PPARD (5467): peroxisome proliferator activated receptor delta [K04504]
  PPARG (5468): peroxisome proliferator activated receptor gamma [K08530]
  PRKACA (5566): protein kinase cAMP-activated catalytic subunit alpha [K04345; EC 2.7.11.11]
  PRKACB (5567): protein kinase cAMP-activated catalytic subunit beta [K04345; EC 2.7.11.11]
  PRKACG (5568): protein kinase cAMP-activated catalytic subunit gamma [K04345; EC 2.7.11.11]
  PRKCA (5578): protein kinase C alpha [K02677; EC 2.7.11.13]
  PRKCB (5579): protein kinase C beta [K02677, K19662; EC 2.7.11.13, 2.7.11.13]
  PRKCG (5582): protein kinase C gamma [K02677, K19663; EC 2.7.11.13, 2.7.11.13]
  MAPK1 (5594): mitogen-activated protein kinase 1 [K04371; EC 2.7.11.24]
  MAPK3 (5595): mitogen-activated protein kinase 3 [K04371; EC 2.7.11.24]
  GNG12 (55970): G protein subunit gamma 12 [K04347]
  MAPK8 (5599): mitogen-activated protein kinase 8 [K04440; EC 2.7.11.24]
  MAPK9 (5601): mitogen-activated protein kinase 9 [K04440; EC 2.7.11.24]
  MAPK10 (5602): mitogen-activated protein kinase 10 [K04440; EC 2.7.11.24]
  MAP2K1 (5604): mitogen-activated protein kinase kinase 1 [K04368; EC 2.7.12.2]
  MAP2K2 (5605): mitogen-activated protein kinase kinase 2 [K04369; EC 2.7.12.2]
  LPAR5 (57121): lysophosphatidic acid receptor 5 [K08390]
  BAD (572): BCL2 associated agonist of cell death [K02158]
  PTCH1 (5727): patched 1 [K06225]
  PTEN (5728): phosphatase and tensin homolog [K01110; EC 3.1.3.16, 3.1.3.48, 3.1.3.67]
  PTGER1 (5731): prostaglandin E receptor 1 [K04258]
  PTGER2 (5732): prostaglandin E receptor 2 [K04259]
  PTGER3 (5733): prostaglandin E receptor 3 [K04260]
  PTGER4 (5734): prostaglandin E receptor 4 [K04261]
  PTGS2 (5743): prostaglandin-endoperoxide synthase 2 [K11987; EC 1.14.99.1]
  PLEKHG5 (57449): pleckstrin homology and RhoGEF domain containing G5 [K19464]
  PTK2 (5747): protein tyrosine kinase 2 [K05725; EC 2.7.10.2]
  BAK1 (578): BCL2 antagonist/killer 1 [K14021]
  BAX (581): BCL2 associated X, apoptosis regulator [K02159]
  RAC1 (5879): Rac family small GTPase 1 [K04392]
  RAC2 (5880): Rac family small GTPase 2 [K07860]
  RAC3 (5881): Rac family small GTPase 3 [K07861]
  RAD51 (5888): RAD51 recombinase [K04482]
  RAF1 (5894): Raf-1 proto-oncogene, serine/threonine kinase [K04366; EC 2.7.11.1]
  RALA (5898): RAS like proto-oncogene A [K07834]
  RALB (5899): RAS like proto-oncogene B [K07835]
  RALGDS (5900): ral guanine nucleotide dissociation stimulator [K08732]
  RARA (5914): retinoic acid receptor alpha [K08527]
  RARB (5915): retinoic acid receptor beta [K08528]
  RB1 (5925): RB transcriptional corepressor 1 [K06618]
  GNB4 (59345): G protein subunit beta 4 [K04538]
  CCND1 (595): cyclin D1 [K04503]
  BCL2 (596): BCL2 apoptosis regulator [K02161]
  RELA (5970): RELA proto-oncogene, NF-kB subunit [K04735]
  RET (5979): ret proto-oncogene [K05126; EC 2.7.10.1]
  BCL2L1 (598): BCL2 like 1 [K04570]
  ROCK1 (6093): Rho associated coiled-coil containing protein kinase 1 [K04514; EC 2.7.11.39]
  BCR (613): BCR activator of RhoGEF and GTPase [K08878; EC 2.7.11.1]
  RPS6KB1 (6198): ribosomal protein S6 kinase B1 [K04688; EC 2.7.11.1]
  RPS6KB2 (6199): ribosomal protein S6 kinase B2 [K04688; EC 2.7.11.1]
  BDKRB1 (623): bradykinin receptor B1 [K03915]
  BDKRB2 (624): bradykinin receptor B2 [K03916]
  RXRA (6256): retinoid X receptor alpha [K08524]
  RXRB (6257): retinoid X receptor beta [K08525]
  RXRG (6258): retinoid X receptor gamma [K08526]
  BID (637): BH3 interacting domain death agonist [K04726]
  CXCL12 (6387): C-X-C motif chemokine ligand 12 [K10031]
  HHIP (64399): hedgehog interacting protein [K06231]
  SHH (6469): sonic hedgehog signaling molecule [K11988]
  BMP2 (650): bone morphogenetic protein 2 [K04662, K21283]
  SKP1 (6500): S-phase kinase associated protein 1 [K03094]
  SKP2 (6502): S-phase kinase associated protein 2 [K03875]
  SLC2A1 (6513): solute carrier family 2 member 1 [K07299]
  BMP4 (652): bone morphogenetic protein 4 [K04662]
  GSTT2B (653689): glutathione S-transferase theta 2B [K00799; EC 2.5.1.18]
  SMO (6608): smoothened, frizzled class receptor [K06226]
  SOS1 (6654): SOS Ras/Rac guanine nucleotide exchange factor 1 [K03099]
  SOS2 (6655): SOS Ras/Rho guanine nucleotide exchange factor 2 [K03099]
  SP1 (6667): Sp1 transcription factor [K04684]
  SPI1 (6688): Spi-1 proto-oncogene [K09438]
  BRAF (673): B-Raf proto-oncogene, serine/threonine kinase [K04365; EC 2.7.11.1]
  BRCA2 (675): BRCA2 DNA repair associated [K08775]
  STAT1 (6772): signal transducer and activator of transcription 1 [K11220]
  STAT2 (6773): signal transducer and activator of transcription 2 [K11221]
  STAT3 (6774): signal transducer and activator of transcription 3 [K04692]
  STAT4 (6775): signal transducer and activator of transcription 4 [K11222]
  STAT5A (6776): signal transducer and activator of transcription 5A [K11223]
  STAT5B (6777): signal transducer and activator of transcription 5B [K11224]
  STAT6 (6778): signal transducer and activator of transcription 6 [K11225]
  STK4 (6789): serine/threonine kinase 4 [K04411]
  ELOC (6921): elongin C [K03872]
  ELOB (6923): elongin B [K03873]
  TCF7 (6932): transcription factor 7 [K02620]
  TCF7L2 (6934): transcription factor 7 like 2 [K04491]
  TERC (7012): telomerase RNA component [K22183]
  TERT (7015): telomerase reverse transcriptase [K11126; EC 2.7.7.49]
  TGFA (7039): transforming growth factor alpha [K08774]
  TGFB1 (7040): transforming growth factor beta 1 [K13375]
  TGFB2 (7042): transforming growth factor beta 2 [K13376]
  TGFB3 (7043): transforming growth factor beta 3 [K13377]
  TGFBR1 (7046): transforming growth factor beta receptor 1 [K04674; EC 2.7.11.30]
  TGFBR2 (7048): transforming growth factor beta receptor 2 [K04388; EC 2.7.11.30]
  TP53 (7157): tumor protein p53 [K04451]
  TPM3 (7170): tropomyosin 3 [K09290]
  TPR (7175): translocated promoter region, nuclear basket protein [K09291]
  HSP90B1 (7184): heat shock protein 90 beta family member 1 [K09487]
  TRAF1 (7185): TNF receptor associated factor 1 [K03172]
  TRAF2 (7186): TNF receptor associated factor 2 [K03173; EC 2.3.2.27]
  TRAF3 (7187): TNF receptor associated factor 3 [K03174]
  TRAF5 (7188): TNF receptor associated factor 5 [K09849]
  TRAF6 (7189): TNF receptor associated factor 6 [K03175; EC 2.3.2.27]
  TXNRD1 (7296): thioredoxin reductase 1 [K22182; EC 1.8.1.9]
  VEGFA (7422): vascular endothelial growth factor A [K05448]
  VEGFB (7423): vascular endothelial growth factor B [K16858]
  VEGFC (7424): vascular endothelial growth factor C [K05449]
  VHL (7428): von Hippel-Lindau tumor suppressor [K03871]
  WNT1 (7471): Wnt family member 1 [K03209]
  WNT2 (7472): Wnt family member 2 [K00182]
  WNT3 (7473): Wnt family member 3 [K00312]
  WNT5A (7474): Wnt family member 5A [K00444]
  WNT6 (7475): Wnt family member 6 [K00445]
  WNT7A (7476): Wnt family member 7A [K00572]
  WNT7B (7477): Wnt family member 7B [K00572]
  WNT8A (7478): Wnt family member 8A [K00714]
  WNT8B (7479): Wnt family member 8B [K00714]
  WNT10B (7480): Wnt family member 10B [K01357]
  WNT11 (7481): Wnt family member 11 [K01384]
  WNT2B (7482): Wnt family member 2B [K00182]
  WNT9A (7483): Wnt family member 9A [K01064]
  WNT9B (7484): Wnt family member 9B [K01064]
  ZBTB16 (7704): zinc finger and BTB domain containing 16 [K10055]
  ZBTB17 (7709): zinc finger and BTB domain containing 17 [K10500]
  PAX8 (7849): paired box 8 [K09293]
  CXCR4 (7852): C-X-C motif chemokine receptor 4 [K04189]
  FZD5 (7855): frizzled class receptor 5 [K02375]
  BIRC7 (79444): baculoviral IAP repeat containing 7 [K16061]
  FZD3 (7976): frizzled class receptor 3 [K02329]
  CALM1 (801): calmodulin 1 [K02183]
  CCDC6 (8030): coiled-coil domain containing 6 [K09288]
  NCOA4 (8031): nuclear receptor coactivator 4 [K09289]
  WNT10A (80326): Wnt family member 10A [K01357]
  CALM2 (805): calmodulin 2 [K02183]
  FGF23 (8074): fibroblast growth factor 23 [K04358, K22428]
  CALM3 (808): calmodulin 3 [K02183]
  CALML3 (810): calmodulin like 3 [K02183]
  WNT5B (81029): Wnt family member 5B [K00444]
  CAMK2A (815): calcium/calmodulin dependent protein kinase II alpha [K04515; EC 2.7.11.17]
  CAMK2B (816): calcium/calmodulin dependent protein kinase II beta [K04515; EC 2.7.11.17]
  CAMK2D (817): calcium/calmodulin dependent protein kinase II delta [K04515; EC 2.7.11.17]
  CAMK2G (818): calcium/calmodulin dependent protein kinase II gamma [K04515; EC 2.7.11.17]
  NCOA3 (8202): nuclear receptor coactivator 3 [K11256; EC 2.3.1.48]
  AXIN1 (8312): axin 1 [K02157]
  AXIN2 (8313): axin 2 [K04385]
  FZD1 (8321): frizzled class receptor 1 [K02432]
  FZD4 (8322): frizzled class receptor 4 [K02354]
  FZD6 (8323): frizzled class receptor 6 [K02376]
  FZD7 (8324): frizzled class receptor 7 [K02432]
  FZD8 (8325): frizzled class receptor 8 [K02375]
  FZD9 (8326): frizzled class receptor 9 [K02842]
  TCF7L1 (83439): transcription factor 7 like 1 [K04490]
  RASSF5 (83593): Ras association domain family member 5 [K08015]
  CASP3 (836): caspase 3 [K02187; EC 3.4.22.56]
  CASP7 (840): caspase 7 [K04397; EC 3.4.22.60]
  CASP8 (841): caspase 8 [K04398; EC 3.4.22.61]
  CASP9 (842): caspase 9 [K04399; EC 3.4.22.62]
  CUL2 (8453): cullin 2 [K03870]
  CUL1 (8454): cullin 1 [K03347]
  PIK3R3 (8503): phosphoinositide-3-kinase regulatory subunit 3 [K02649]
  IKBKG (8517): inhibitor of nuclear factor kappa B kinase regulatory subunit gamma [K07210]
  RUNX1 (861): RUNX family transcription factor 1 [K08367]
  RUNX1T1 (862): RUNX1 partner transcriptional co-repressor 1 [K10053]
  PTCH2 (8643): patched 2 [K11101]
  NCOA1 (8648): nuclear receptor coactivator 1 [K09101; EC 2.3.1.48]
  CBL (867): Cbl proto-oncogene [K04707; EC 2.3.2.27]
  FADD (8772): Fas associated via death domain [K02373]
  FGF18 (8817): fibroblast growth factor 18 [K04358]
  FGF17 (8822): fibroblast growth factor 17 [K04358]
  FGF16 (8823): fibroblast growth factor 16 [K04358]
  CCNA2 (890): cyclin A2 [K06627]
  CCNA1 (8900): cyclin A1 [K06627]
  CCND2 (894): cyclin D2 [K10151]
  CCND3 (896): cyclin D3 [K10152]
  WNT3A (89780): Wnt family member 3A [K00312]
  CCNE1 (898): cyclin E1 [K06626]
  F2RL3 (9002): F2R like thrombin or trypsin receptor 3 [K04236]
  CCNE2 (9134): cyclin E2 [K06626]
  ARHGEF1 (9138): Rho guanine nucleotide exchange factor 1 [K12330]
  LPAR2 (9170): lysophosphatidic acid receptor 2 [K04291]
  CALML4 (91860): calmodulin like 4 [K02183]
  RPS6KA5 (9252): ribosomal protein S6 kinase A5 [K04445; EC 2.7.11.1]
  GNG8 (94235): G protein subunit gamma 8 [K04544]
  GSTO1 (9446): glutathione S-transferase omega 1 [K00799; EC 2.5.1.18]
  ROCK2 (9475): Rho associated coiled-coil containing protein kinase 2 [K04514, K17388; EC 2.7.11.39, 2.7.11.39]
  TRAF4 (9618): TNF receptor associated factor 4 [K09848]
  KEAP1 (9817): kelch like ECH associated protein 1 [K10456]
  ARHGEF11 (9826): Rho guanine nucleotide exchange factor 11 [K12331]
  ARNT2 (9915): aryl hydrocarbon receptor nuclear translocator 2 [K15589]
  FGF19 (9965): fibroblast growth factor 19 [K04358, K22603]
  RBX1 (9978): ring-box 1 [K03868; EC 2.3.2.32]
  CDC42 (998): cell division cycle 42 [K04393]
  CDH1 (999): cadherin 1 [K05689]

[Compounds on the reference map, across all species]
Hydrogen peroxide; DNA; Calcium cation; Fumarate; (S)-Malate; Diacylglycerol; Cholesterol; Androstenedione; Progesterone; Phosphatidate; Nitric oxide; Testosterone; 3',5'-Cyclic AMP; Prostaglandin E2; 1-Acyl-sn-glycerol 3-phosphate; Superoxide; Cortisol; Cortisone; Retinoate; Estradiol-17beta; Dehydroepiandrosterone; D-myo-Inositol 1,4,5-trisphosphate; Acrolein; Dihydrotestosterone; Phosphatidylinositol-3,4,5-trisphosphate; Flutamide; 9-cis-Retinoic acid; 2-Amino-1-methyl-6-phenylimidazo[4,5-b]pyridine; Hydroxyl radical; Hydroperoxyl radical; 4-Hydroxynonenal

Name of this pathway: Pathways in cancer - Homo sapiens (human)
KEGG pathway hsa05200
